Beta-Asarone Alleviates High-Glucose-Induced Oxidative Damage via Inhibition of ROS Generation and Inactivation of the NFKB/NLRP3 Inflammasome Pathway in Human Retinal Pigment Epithelial Cells
β-Asarone Alleviates High-Glucose-Induced Oxidative Damage via Inhibition of ROS Generation and Inactivation of the NF-κB/NLRP3 Inflammasome Pathway in Human Retinal Pigment Epithelial Cells. Cheol Park, et al. Antioxidants (Basel). 2023 Jul;12(7):1410. PMC10376195, F7

Schematic diagram of the inhibitory effects of β-asarone on mitochondrial ROS-mediated activation of NF-κB/NLRP3 signaling, resulting in the alleviation of inflammation in hyperglycemic RPE cells.
